Organism: Homo sapiens
Source: CORUM
Cell line: CHO cells expressing human genes
Purification: coimmunoprecipitation
Reference: PMID 22351760

Subunits (4):
- ITGA6 (integrin subunit alpha 6): Integrin alpha-6
- IGF1 (insulin like growth factor 1): Insulin-like growth factor 1
- ITGB4 (integrin subunit beta 4): Integrin beta-4
- IGF1R (insulin like growth factor 1 receptor): Insulin-like growth factor 1 receptor; 2 copies

Complex: IGF1-IGF1R-ITGA6-ITGB4 complex
Alpha6beta4 is required when cell-matrix adhesion is reduced or in three-dimensional culture. The cross-talk between integrin alpha6beta4 and insulin-like growth factor-1 receptor (IGF1R) through direct alpha6beta4 binding to IGF1 and subsequent alpha6beta4-IGF1-IGF1R ternary complex formation in anchorage-independent conditions is reported. IGF1R is post-translationally cleaved into an alpha and a beta chain, the insulin-like growth factor receptor is a tetramer of two alpha and two beta chains.
Synonyms: (Integrin alpha-6/beta-4)-IGF1-IGF1R complex; Apha6beta4-IGF1-IGF1R ternary complex
Functions: cell-matrix adhesion; insulin-like growth factor receptor signaling pathway
Disease: Like alphavbeta3, integrin alpha6beta4 is overexpressed in many cancers and is implicated in cancer progression.
